ERS-induced apoptosis
Endoplasmic reticulum stress-mediated apoptosis and autophagy in osteoarthritis: From molecular mechanisms to therapeutic applications. Yifan Lu, et al. Cell Stress Chaperones. 2024 Dec;29(6). PMC11667160, F3

A schematic representation of ERS-induced apoptosis. The induction of ERS-mediated apoptosis involves four major pathways, namely PERK, IRE1α, ATF6, and Ca2+. Among these pathways, the CHOP pathway plays a pivotal role in driving apoptosis, while all three transmembrane sensors can trigger apoptotic responses. Additionally, ERS can also induce apoptosis through the IRE1α-TRAF2-JNK pathway. Perturbation of Ca2+ homeostasis leads to calpain activation and subsequent formation of mitochondrial permeability transition pores. Subsequent release of CytC as a consequence of this cascade event ultimately activates the mitochondrial apoptotic program. This figure is created with BioRender.com. Abbreviations used: ATF6, Activating transcription factor 6; CHOP, C/EBP homologous protein; ERS, Endoplasmic reticulum stress; IRE1, Inositol-requiring enzyme 1; JNK, c-Jun N-terminal kinase; PERK, Protein kinase-like ER kinase

Possible Homo sapiens genes, matched automatically to the figure's text: ATF6, TRAF2, ATF4, ERO1A, BAX
